MNXR99081: reaction in the MetaNetX namespace

Reaction: GDP (MNXM1103285) + Fnm2masn (MNXM163811) = GDP-L-fucose (MNXM1364175) + (N-acetyl-D-glucosaminyl-(alpha-D-mannosyl)2-beta-D-mannosyl-diacetylchitobiosyl)-L-asparagine (protein) (MNXM9489)
Not balanced or not checked.
Compounds:
- GDP (MNXM1103285; chebi:58189), C10H12N5O11P2, charge -3, SMILES NC1=NC2=C(N=CN2[C@@H]2O[C@H](COP(=O)([O-])OP(=O)([O-])[O-])[C@@H](O)[C@H]2O)C(=O)N1
- Fnm2masn (MNXM163811; biggM:fnm2masn)
- GDP-L-fucose (MNXM1364175; chebi:17009), C16H25N5O15P2, charge 0, SMILES C[C@@H]1OC(OP(=O)(O)OP(=O)(O)OC[C@H]2O[C@@H](N3C=NC4=C3N=C(N)NC4=O)[C@H](O)[C@@H]2O)[C@@H](O)[C@H](O)[C@@H]1O
- (N-acetyl-D-glucosaminyl-(alpha-D-mannosyl)2-beta-D-mannosyl-diacetylchitobiosyl)-L-asparagine (protein) (MNXM9489; biggM:nm2masn)

The same reaction in each source database:
- BiGG F6T3g: GDP C10H12N5O11P2 + H+ + Fnm2masn[g] = GDP-L-fucose + (N-acetyl-D-glucosaminyl-(alpha-D-mannosyl)2-beta-D-mannosyl-diacetylchitobiosyl)-L-asparagine (protein)
